chimaphilin
Homo sapiens, Comparative Toxicogenomics Database, MeSH C057774

Chimaphilin results in decreased expression of protein:
- IGF1R (PMID 25980584)

Chimaphilin results in decreased expression of protein modified form:
- IGF1R (PMID 25980584)

Effects on cell and tissue processes:
- chimaphilin results in increased negative regulation of protein kinase B signaling, in Bone and Bones, Cell Line, Tumor (PMID 25980584)
- chimaphilin promotes the reaction [Doxorubicin results in increased positive regulation of apoptotic process], in Bone and Bones, Cell Line, Tumor (PMID 25980584)
- chimaphilin results in increased positive regulation of apoptotic process, in Bone and Bones, Cell Line, Tumor (PMID 25980584)
